Constitutively expressed genes of class I and II major histocompatibility complex processes of endogenous and exogenous antigen processing pathways found in chicken thrombocytes
The Immunological Capacity of Thrombocytes. Farzana Ferdous, et al. Int J Mol Sci. 2023 Aug;24(16). PMC10454457, F3

Constitutively expressed genes of class I and II major histocompatibility complex processes of endogenous and exogenous antigen processing pathways found in chicken thrombocytes. B2M: β2-microglobulin; BF2: MCH I alpha chain 2; BLB1: MHC II beta chain; CALR: calrecticulin; CANX: calnexin; CD74: invariant chain of CLIP; DMA: MHC II DM alpha chain; TAPBP: tapasin; TAP1/2: transporter 1/2. Created with BioRender.com (Accessed on 27 July 2023)

Candidate Homo sapiens genes, from OCR of the figure and alias matching: B2M, CANX, TAPBP, TAP1, TAP2, CD74, CALR
